musk ketone
Rattus norvegicus, Comparative Toxicogenomics Database, MeSH C031448

Musk ketone results in increased activity of protein:
- Cyp1a1, Cyp1a2, Cyp2b1, Cyp2b2 (PMID 10630706)

Musk ketone results in increased expression of protein:
- Cyp1a1, Cyp1a2, Cyp2b1, Cyp2b2 (PMID 10630706)

Musk ketone results in increased expression of mRNA:
- Cyp2b1 (PMID 10630706)
- Gfap (PMID 22954530)

Musk ketone results in decreased activity of protein:
- Cyp3a2, Cyp3a23-3a1 (PMID 10630706)
